Blvrb mouse PMID:33359909
GO-CAM causal activity model. Organism: Mus musculus.
Gene products: Blvrb

Steps, upstream to downstream:
1. activity of Blvrb [mutant phenotype: PMID 33359909]
   is causally upstream of or within step 2 (reactive oxygen species biosynthetic process) [mutant phenotype: PMID 33359909]

2. reactive oxygen species biosynthetic process
   occurs in: platelet [PMID 33359909]

3. activity of Blvrb [mutant phenotype: PMID 33359909]
   is causally upstream of or within response to 5-fluorouracil [mutant phenotype: PMID 33359909]

4. activity of Blvrb [mutant phenotype: PMID 33359909]
   is causally upstream of or within step 5 (hemopoiesis) [mutant phenotype: PMID 33359909]

5. hemopoiesis
   part of: cellular response to stress [PMID 33359909]

6. activity of Blvrb [mutant phenotype: PMID 33359909]
   is causally upstream of or within step 7 (homeostasis of number of cells) [mutant phenotype: PMID 33359909]

7. homeostasis of number of cells
   occurs in: platelet [PMID 33359909]

8. activity of Blvrb [mutant phenotype: PMID 33359909]
   is causally upstream of or within bone marrow development [mutant phenotype: PMID 33359909]

9. activity of Blvrb [mutant phenotype: PMID 33359909]
   is causally upstream of or within step 10 (cellular response to stress) [mutant phenotype: PMID 33359909]

10. cellular response to stress
   occurs in: hematopoietic stem cell [PMID 33359909]

11. activity of Blvrb [mutant phenotype: PMID 33359909]
   is causally upstream of or within megakaryocyte differentiation [mutant phenotype: PMID 33359909]

12. activity of Blvrb [mutant phenotype: PMID 33359909]
   is causally upstream of or within step 13 (cell growth) [mutant phenotype: PMID 33359909]

13. cell growth
   occurs in: megakaryocyte [PMID 33359909]

14. activity of Blvrb [mutant phenotype: PMID 33359909]
   is causally upstream of or within step 15 (erythrocyte differentiation) [mutant phenotype: PMID 33359909]

15. erythrocyte differentiation
   occurs in: spleen [PMID 33359909]

16. activity of Blvrb [mutant phenotype: PMID 33359909]
   is causally upstream of or within step 17 (erythrocyte differentiation) [mutant phenotype: PMID 33359909]

17. erythrocyte differentiation
   occurs in: bone marrow [PMID 33359909]

18. activity of Blvrb [mutant phenotype: PMID 33359909]
   is causally upstream of or within step 19 (animal organ morphogenesis) [mutant phenotype: PMID 33359909]

19. animal organ morphogenesis
   occurs in: spleen [PMID 33359909]

20. activity of Blvrb [mutant phenotype: PMID 33359909]
   is causally upstream of or within step 21 (erythrocyte differentiation) [mutant phenotype: PMID 33359909]

21. erythrocyte differentiation
   occurs in: bone marrow [PMID 33359909]
   part of: response to 5-fluorouracil [PMID 33359909]

22. activity of Blvrb [mutant phenotype: PMID 33359909]
   is causally upstream of or within step 23 (lipid catabolic process) [mutant phenotype: PMID 33359909]

23. lipid catabolic process
   occurs in: hematopoietic cell [PMID 33359909]
   part of: response to 5-fluorouracil [PMID 33359909]

24. activity of Blvrb [mutant phenotype: PMID 33359909]
   is causally upstream of or within step 25 (cell fate specification) [mutant phenotype: PMID 33359909]

25. cell fate specification
   occurs in: megakaryocyte [PMID 33359909]